APEX1 (Homo sapiens): relations recorded in PhosphoSitePlus

APEX1 has its phosphorylation controlled by CDK5 [PMID 21727086].